Altre, Yy1 mouse PMID:37277640
GO-CAM causal activity model. Organism: Mus musculus.

Activities in causal order:
1. activity of Altre [direct assay: PMID 37277640]
   occurs in: nucleus [PMID 37277640]; regulatory T cell [PMID 37277640]
2. activity of Altre [mutant phenotype: PMID 37277640]
   is causally upstream of or within step 3 (chemical homeostasis) [mutant phenotype: PMID 37277640]
3. chemical homeostasis
   occurs in: liver [PMID 37277640]
   aged mice
4. activity of Altre [mutant phenotype: PMID 37277640]
   is causally upstream of or within step 5 (immune system process) [mutant phenotype: PMID 37277640]
5. immune system process
   occurs in: liver [PMID 37277640]
   aged mice
6. activity of Altre [mutant phenotype: PMID 37277640]
   is causally upstream of or within step 7 (connective tissue replacement) [mutant phenotype: PMID 37277640]
7. connective tissue replacement
   occurs in: liver [PMID 37277640]
8. activity of Altre [mutant phenotype: PMID 37277640]
   is causally upstream of or within step 9 (regulatory T cell apoptotic process) [mutant phenotype: PMID 37277640]
9. regulatory T cell apoptotic process
   occurs in: liver [PMID 37277640]
10. activity of Altre [mutant phenotype: PMID 37277640]
   is causally upstream of or within mitochondrion organization [mutant phenotype: PMID 37277640]
11. activity of Altre [mutant phenotype: PMID 37277640]
   is causally upstream of or within respiratory system process [mutant phenotype: PMID 37277640]
12. activity of Altre [mutant phenotype: PMID 37277640]
   is causally upstream of or within reactive oxygen species metabolic process [mutant phenotype: PMID 37277640]
13. activity of Altre [mutant phenotype: PMID 37277640]
   is causally upstream of or within step 14 (cellular senescence) [mutant phenotype: PMID 37277640]
14. cellular senescence
   occurs in: regulatory T cell [PMID 37277640]
15. lncRNA binding, enabled by Yy1 [direct assay: PMID 37277640]
   input: Altre [PMID 37277640]
16. activity of Yy1 [direct assay: PMID 37277640]
   occurs in: chromatin [PMID 37277640]
17. activity of Yy1 [direct assay: PMID 37277640]
   is causally upstream of or within gene expression [direct assay: PMID 37277640]
18. activity of Yy1 [physical interaction: PMID 37277640]
   is causally upstream of or within mitochondrion organization [direct assay: PMID 37277640]
19. activity of Yy1 [direct assay: PMID 37277640]
   is causally upstream of or within step 20 (regulatory T cell differentiation) [direct assay: PMID 37277640]
20. regulatory T cell differentiation
   occurs in: liver [PMID 37277640]
21. protein binding, enabled by Altre [physical interaction: PMID 37277640]

Gene products: Altre, Yy1